Pathway figure: Schematic presentation of the AQ metabolic pathway in engineered E
Paper: Metabolic engineering of Escherichia coli for efficient production of l-alanyl-l-glutamine. Jiangming Zhu, et al. Microb Cell Fact. 2020;19:129. PMC7291740, Fig. 1

Caption: Schematic presentation of the AQ metabolic pathway in engineered E. coli. The GlnA and BacD were co-expressed. Discontinued arrows represent the enzymatic activities that have been eliminated. GlsA glutaminase 1, GlsB glutaminase 2, GlnE fused glutamine synthetase deadenylase/adenylyltransferase, GlnB nitrogen regulatory protein PII-1, PepA aminopeptidase A/I, PepB aminopeptidase B, PepD peptidase D, PepN aminopeptidase N, Dpp dipeptide ABC transporter DppABCDF
